MNXR108691: dimethylsulfonioacetate:L-homocysteine S-methyltransferase

Reaction: L-homocysteine + dimethylsulfonioacetate = H(+) + (methylsulfanyl)acetate + L-methionine
Mass and charge balanced.
Compounds:
- L-homocysteine (MNXM123; chebi:58199), C4H9NO2S, charge 0, SMILES [NH3+][C@@H](CCS)C(=O)[O-]
- dimethylsulfonioacetate (MNXM4190; chebi:16471), C4H8O2S, charge 0, SMILES C[S+](C)CC(=O)[O-]
- H(+) (MNXM1; mnx:PROTON), H, charge 1, SMILES [H+]
- (methylsulfanyl)acetate (MNXM4195; chebi:18071), C3H5O2S, charge -1, SMILES CSCC(=O)[O-]
- L-methionine (MNXM738804; chebi:57844), C5H11NO2S, charge 0, SMILES CSCC[C@H]([NH3+])C(=O)[O-]
EC numbers: 2.1.1.3 (thetin--homocysteine S-methyltransferase)

The same reaction in each source database:
- KEGG R04153 (dimethylsulfonioacetate:L-homocysteine S-methyltransferase): Dimethylsulfonioacetate + L-Homocysteine <=> S-Methylthioglycolate + L-Methionine + H+
- MetaCyc 2.1.1.3-RXN: L-homocysteine + thetin = H+ + L-methionine + (methylsulfanyl)acetate
- Rhea 22788: dimethylsulfonioacetate + L-homocysteine = (methylsulfanyl)acetate + L-methionine + H(+)
- ModelSEED rxn02901 (Dimethylsulfonioacetate:L-homocysteine S-methyltransferase; R04153; dimethylsulfonioacetate:L-homocysteine S-methyltransferase; dimethylthetin-homocysteine methyltransferase; thetin-homocysteine S-methyltransferase; thetin-homocysteine methylpherase): Homocysteine + Dimethylsulfonioacetate = L-Methionine + H+ + S-Methylthioglycolate
